Possible Homo sapiens genes, matched automatically to the figure's text: IRAK1, TRAF6, ICAM1, IL1B, IL6

Caption: NF-κB, nuclear factor kappa B; IRAK-1, interleukin-1 receptor-associated kinase-1; TRAF-6, tumor necrosis factor receptor-associated factor-6; ICAM-1, intercellular adhesion molecule-1; IL, interleukin; TNF-α, tumor necrosis factor-α.
Paper: Effects of troxerutin on vascular inflammatory mediators and expression of microRNA-146a/NF-κB signaling pathway in aorta of healthy and diabetic rats. Che Xing, et al. Korean J Physiol Pharmacol. 2020 Sep 1;24(5):395-402. PMC7445477, Fig. 7
Pathway figure: Troxerutin on vascular inflammatory mediators and expression of microRNA-146a/NFKB signaling pathway in aorta of healthy and diabetic rats
